Pathway: S-adenosyl-L-methionine biosynthesis
Organism: Vibrio vulnificus (strain YJ016)

Class: Amino-acid biosynthesis

Sub-pathway: S-adenosyl-L-methionine from L-methionine
Step 1 of 1: S-adenosylmethionine synthase, gene metK (VV2863), UniProt Q7MHK6, EC 2.5.1.6
  L-methionine + ATP + H2O = S-adenosyl-L-methionine + phosphate + diphosphate [RHEA:21080]
  Cofactors: Mg(2+), K(+)
  Location: Cytoplasm
  Function: Catalyzes the formation of S-adenosylmethionine (AdoMet) from methionine and ATP. The overall synthetic reaction is composed of two sequential steps, AdoMet formation and the subsequent tripolyphosphate hydrolysis which occurs prior to release of AdoMet from the enzyme.
  Evidence for the pathway: by sequence model
